Candidate Homo sapiens genes, from OCR of the figure and alias matching: NFKBIA, NFKB1, CD40, ARHGEF7, ASCC1, H3P40, RELA, SYT1, GORASP1, WNK1, ICAM1, IL6, CXCL8, TNF

Caption: VZV IE63 modulates proinflammatory gene transcription by inhibiting the NF-KB pathway. The activation of NF-κB signaling is caused by extracellular stimulation. These stimuli are recognized by the receptor and delivered to the cell, which ultimately leads to the activation of IκB kinase (IKK). IKK phosphorylates inhibitory IκB in the cytoplasm and this causes IκB to be degraded by the proteasome and releases NF-κB from the inhibitory complex. The released NF-κB protein is then transported to the nucleus, where it binds to the target sequence DNA and activates gene transcription. After treating HeLa cells with TNFα, the presence of IE63 reduced the expression of IL-8, IL-6 and ICAM-1 mediated by TNFα and increased the expression of the IκBα gene. IE63 expressed in TNFα-treated HeLa cells reduced the binding of p65 to the NF-κB proximal sites on the IL-8 and ICAM-1 promoters and enhanced the recruitment of p65 to the IκBα promoter. Treatment of IE63-expressing cells with TNFα inhibits the NF-κB pathway, suggesting that VZV may be a strategy to resist VZV-infected cells from exogenous proinflammatory cytokine-induced antiviral reactions.
Paper: ICP22/IE63 Mediated Transcriptional Regulation and Immune Evasion: Two Important Survival Strategies for Alphaherpesviruses. Qing He, et al. Front Immunol. 2021;12:743466. PMC8674840, F7
Pathway figure: ICP22/IE63 Mediated Transcriptional Regulation and Immune Evasion: Two Important Survival Strategies for Alphaherpesviruses
